2,3-dimethoxy-1,4-naphthoquinone
Mus musculus, Comparative Toxicogenomics Database, MeSH C063002

2,3-dimethoxy-1,4-naphthoquinone results in increased activity of protein:
- Casp3 (PMID 20856801)

2,3-dimethoxy-1,4-naphthoquinone results in increased expression of mRNA:
- Tcap (PMID 20856801)

Interactions in context:
- [GCLM protein results in decreased susceptibility to domoic acid] which results in decreased susceptibility to 2,3-dimethoxy-1,4-naphthoquinone (PMID 23315585)
- PON2 protein results in decreased susceptibility to 2,3-dimethoxy-1,4-naphthoquinone (PMID 21354197)
